The 4 TMS TMEM179 (TMEM179) Family (TC 9.B.201)
===============================================

Transporter Classification Database family. Class 9: Incompletely Characterized Transport Systems; subclass 9.B: Putative transport proteins.

There is no functionally characterized member of this family (Attwood et al. 2016).